MNXR136862: acyl coa transferase (c16:1(c7))

Reaction: cis-hexadec-7-enoyl-coa (MNXM1101257) + diphosphate (MNXM11) + AMP (MNXM728294) = ATP (MNXM3) + cis-hexadec-7-enoate (MNXM5089) + CoA (MNXM727276)
Not balanced or not checked.
Compounds:
- cis-hexadec-7-enoyl-coa (MNXM1101257; seedM:cpd16627)
- diphosphate (MNXM11; chebi:33019), HO7P2, charge -3, SMILES [H]OP(=O)([O-])OP(=O)([O-])[O-]
- AMP (MNXM728294; chebi:456215), C10H12N5O7P, charge -2, SMILES NC1=NC=NC2=C1N=CN2[C@@H]1O[C@H](COP(=O)([O-])[O-])[C@@H](O)[C@H]1O
- ATP (MNXM3; chebi:30616), C10H12N5O13P3, charge -4, SMILES NC1=NC=NC2=C1N=CN2[C@@H]1O[C@H](COP(=O)([O-])OP(=O)([O-])OP(=O)([O-])[O-])[C@@H](O)[C@H]1O
- cis-hexadec-7-enoate (MNXM5089; seedM:cpd16618)
- CoA (MNXM727276; chebi:57287), C21H32N7O16P3S, charge -4, SMILES CC(C)(COP(=O)([O-])OP(=O)([O-])OC[C@H]1O[C@@H](N2C=NC3=C2N=CN=C3N)[C@H](O)[C@@H]1OP(=O)([O-])[O-])[C@@H](O)C(=O)NCCC(=O)NCCS

The same reaction in each source database:
- ModelSEED rxn12276 (acyl coa transferase (c16:1(c7)); C16:1(C7)-COATRANSFERASE-RXN): ATP + CoA + cis-hexadec-7-enoate = PPi + AMP + cis-hexadec-7-enoyl-coa
